Salicylates
Rattus norvegicus, Comparative Toxicogenomics Database, MeSH D012459

Interactions in context:
- Salicylates inhibits the reaction [APP protein results in increased uptake of Calcium] (PMID 18648507)
- Salicylates inhibits the reaction [[Lipopolysaccharides co-treated with TNF protein co-treated with IL1B protein] results in increased activity of NFKB1 protein] (PMID 11826407)
- Salicylates inhibits the reaction [[Lipopolysaccharides co-treated with TNF protein co-treated with IL1B protein] results in increased activity of RELA protein] (PMID 11826407)
